Type: chemical
Organism: Homo sapiens

Targets:
- [this chemical] up-regulates CEBPA (indirect). PMID 11279134
- [this chemical] increases the expression of CEBPB (indirect). PMID 8754811
- [this chemical] up-regulates CEBPB (indirect). PMID 11279134
- [this chemical] up-regulates PPARG (indirect). PMID 11279134

Regulator: 3-isobutyl-1-methylxanthine
Identifier: CHEBI:48518